Organism: Homo sapiens
Source: CORUM
Purification: electrophoretic mobility supershift assay
Reference: PMID 12374742

Subunits (2):
- RBPJ (recombination signal binding protein for immunoglobulin kappa J region): Recombining binding protein suppressor of hairless
- NOTCH1 (notch receptor 1): Neurogenic locus notch homolog protein 1

Complex: RBP-Jkappa-Notch1 complex
Functions: DNA binding; nucleus; Notch signaling pathway; positive regulation of DNA-templated transcription
